MNXR157085: EX rbl D

Reaction: D-ribulose (MNXM1371690) [side 1] = D-ribulose (MNXM1371690) [side 2]
Mass and charge balanced. Transport between compartments.
Compounds:
- D-ribulose (MNXM1371690; chebi:17173), C5H10O5, charge 0, SMILES O=C(CO)[C@H](O)[C@H](O)CO

The same reaction in each source database:
- BiGG EX_rbl__D_e (EX rbl D): D-Ribulose [model boundary] = D-Ribulose [extracellular]
- BiGG HMR_9185 (HMR 9185): D-Ribulose [extracellular] = D-Ribulose [cytosol]
- VMH HMR_9185: D-ribulose [cytosol] => D-ribulose [extracellular]
